# Alpha-galactosidase (melA, b4119, UniProt P06720); also called Melibiase

Organism: Escherichia coli K-12 MG1655
EC: 3.2.1.22
Location: Cytoplasmic
General function: Involved in hydrolase activity, hydrolyzing O-glycosyl compounds
Specific function: Hydrolysis of terminal, non-reducing alpha-D- galactose residues in alpha-D-galactosides, including galactose oligosaccharides, galactomannans and galactolipids

## Reactions
Water + Melibiose => D-Galactose + D-Glucose (R01101; PMID 21988831)
Digalactosylceramide + Water <=> Galactosylceramide + D-Galactose
Digalactosyl-diacylglycerol + Water <=> 1,2-Diacyl-3-beta-D-galactosyl-sn-glycerol + D-Galactose
Water + Globotriaosylceramide <=> D-Galactose + Lactosylceramide
Melibiose + Water <=> D-Galactose + D-Glucose
Melibiose + Water => Alpha-D-Galactose + Beta-D-Glucose + b-D-Glucose

## Metabolites
Alpha-D-Galactose; b-D-Glucose; D-Gal alpha 1->6D-Gal alpha 1->6D-Glucose; D-Galactose; D-Glucose; D-Mannose; Glycerol; Inositol; Melibiose; Sorbitol; Sucrose; Water

## Gene Ontology
Function: catalytic activity; hydrolase activity; hydrolase activity, acting on glycosyl bonds; hydrolase activity, hydrolyzing O-glycosyl compounds
Process: carbohydrate metabolic process; metabolic process; primary metabolic process

## References
PMID 9278503, PMID 7610040, PMID 16738553, PMID 3031590, PMID 2831880, PMID 6329200